A drug

[Properties]
* Formula: C23H31Cl2NO3
* Exact mass: 439.1681
* Mol weight: 440.40

[Efficacy]
* Antineoplastic, Alkylating agent

[Targets]
* TUBB
* SRD5A2

[Class]
* Antineoplastic
* DG01677  Alkylating agent
* DG01678  Nitrogen mustard analog

This drug is Estramustine (USAN/INN).
KEGG drug D04066

[Classification]
* Anatomical Therapeutic Chemical (ATC) classification > L ANTINEOPLASTIC AND IMMUNOMODULATING AGENTS > L01 ANTINEOPLASTIC AGENTS > L01X OTHER ANTINEOPLASTIC AGENTS > L01XX Other antineoplastic agents > L01XX11 Estramustine
* Drug groups > Antineoplastic > DG01677  Alkylating agent > DG01678  Nitrogen mustard analog > DG00724  Estramustine
* Target-based classification of drugs > Enzymes > Oxidoreductases (EC1) > Dehydrogenases > SRD5A2
* Target-based classification of drugs > Not elsewhere classified > Cellular process > Cytoskeleton > TUBB
* Prodrugs [br08324.html]

[Comment]
* Nitrogen mustard analogs
* Same as: C11228
* ATC code: L01XX11
* Chemical structure group: DG00724
* Product (DG00724): D06397<JP>

[Cross-references]
* CAS: 2998-57-4
* PubChem: 47206023
* ChEBI: 4868
* LigandBox: D04066
* J-GLOBAL: J7.659G
